Anaplastic Ependymoma
Organism: Homo sapiens
Source: DisGeNet, disease

Members (6):
- BCL7C, EPHB2, GDNF, RAB3A, RTBDN, ZNF668